Organism: Mycobacterium tuberculosis H37Rv
Source: CoryneRegNet 7

Repressed targets (1):
- Rv2016, hypothetical protein: experimental (Minch et al. 2015), PMID 25581030

Regulon: Rv2017 regulon
Regulator gene: transcriptional regulator
